RHEA:35779: (2E,6E,10E)-geranylgeranyl diphosphate = mutildienyl diphosphate

Left side:
- (2E,6E,10E)-geranylgeranyl diphosphate [2-trans,6-trans,10-trans-geranylgeranyl diphosphate(3−)]: CHEBI:58756; formula C20H33O7P2, charge -3; SMILES CC(C)=CCC/C(C)=C/CC/C(C)=C/CC/C(C)=C/COP(=O)([O-])OP(=O)([O-])[O-]
Right side:
- mutildienyl diphosphate [mutildienyl diphosphate(3−)]: CHEBI:142454; formula C20H33O7P2, charge -3; SMILES C=C(C)[C@]12CCC[C@H]1[C@](C)(CC/C(C)=C/COP(=O)([O-])OP(=O)([O-])[O-])[C@H](C)CC2
Reaction SMILES (left to right): CC(C)=CCC/C(C)=C/CC/C(C)=C/CC/C(C)=C/COP(=O)([O-])OP(=O)([O-])[O-]>>[H][C@@]12CCC[C@]1(C(=C)C)CC[C@@H](C)[C@@]2(C)CC/C(C)=C/COP(=O)([O-])OP(=O)([O-])[O-]
Status: approved, chemically balanced.

Literature: PMID:29388775
